Reactions with no subsystem in Escherichia coli 'BL21-Gold(DE3)pLysS AG'
Subsystem of iECBD_1354, a genome-scale metabolic model of Escherichia coli 'BL21-Gold(DE3)pLysS AG'. It holds 9 reactions and 9 genes.

1. LPS heptose kinase II (LPS core synthesis) (HEPK2)
   ATP + Heptosyl-phospho-heptosyl-heptosyl-kdo2-lipidA -> ADP + H+ + Phospho-heptosyl-phospho-heptosyl-heptosyl-kdo2-lipidA  (cytosol)
   Genes: rfaY

2. Glucosyltransferase II (LPS core synthesis) (GLCTR2)
   Galactosyl-glucosyl-inner core oligosaccharide lipid A + UDPglucose -> Glucosyl-galactosyl-glucosyl-inner core oligosaccharide lipid A + H+ + UDP  (cytosol)
   Genes: rfaI

3. Glucosyltransferase III (LPS core synthesis) (GLCTR3)
   Glucosyl-galactosyl-glucosyl-inner core oligosaccharide lipid A + UDPglucose -> Glucosyl-glucosyl-galactosyl-glucosyl-inner core oligosaccharide lipid A + H+ + UDP  (cytosol)
   Genes: ECBD_0102

4. 2,3-dehydroadipyl-CoA hydratase (DHACOAH), EC 4.2.1.17
   2,3-dehydroadipyl-CoA + H2O -> (3S)-3-Hydroxyadipyl-CoA  (cytosol)
   Genes: fadB or fadJ

5. URFGTT, EC 2.1.1.163, 2.1.1.201
   2-Octaprenyl-6-methoxy-1,4-benzoquinone + S-Adenosyl-L-methionine -> 2-Octaprenyl-3-methyl-6-methoxy-1,4-benzoquinone + S-Adenosyl-L-homocysteine + H+  (cytosol)
   Genes: ECBD_4190

6. 3-hydroxyisobutyryl-CoA hydrolase (3HBCOAHL), EC 3.1.2.4
   (S)-3-Hydroxyisobutyryl-CoA + H2O -> 3-Hydroxy-2-methylpropanoate + Coenzyme A + H+  (cytosol)
   Genes: ECBD_3827

7. (S)-Malate:(acceptor) oxidoreductase (DMALRED), EC 1.1.5.4
   Flavin adenine dinucleotide oxidized + L-Malate -> Flavin adenine dinucleotide reduced + Oxaloacetate  (cytosol)
   Genes: ECBD_1449

8. S-adenosylmethione:2-demethylmenaquinone methyltransferase (AMMQT8_2)
   2-Demethylmenaquinone 8 + S-Adenosyl-L-methionine -> S-Adenosyl-L-homocysteine + H+ + Menaquinone 8  (cytosol)
   Genes: ECBD_4190

9. Phenylpyruvate:oxygen oxidoreductase (hydroxylating,decarboxylating) (PPOR), EC 1.13.11.27
   O2 + Phenylpyruvate -> 2-Hydroxyphenylacetate + CO2  (cytosol)
   Genes: ECBD_3826

Genes: rfaY, rfaI, fadB, fadJ, ECBD_0102, ECBD_4190, ECBD_3827, ECBD_1449, ECBD_3826